Reaction: (2E)-3-(3-hydroxyphenyl)prop-2-enoate (MNXM1107995) + ATP (MNXM3) + CoA (MNXM727276) = diphosphate (MNXM11) + 3-Coumaroyl-CoA (MNXM166154) + AMP (MNXM728294)
Not balanced or not checked.

The same reaction in each source database:
- SABIO-RK: ATP + Coenzyme A + trans-3-Hydroxycinnamate = Diphosphate + AMP + 3-Coumaroyl-CoA

Names: 4-coumarate--CoA ligase
EC numbers: 6.2.1.12 (4-coumarate--CoA ligase)
Source identifiers: SABIO-RK 12841
MetaNetX MNXR131533
